St3gal6 (MGI:MGI:1888707)
Organism: Mus musculus
Type: Gene Ontology causal activity model

Annotated activities:
- St3gal6 has sialyltransferase activity [sequence orthology: PMID 10619706]